The signaling pathways regulating radiation-induced bystander effects through expression and secretion of soluble biologically active factors
Radiation Induced Non-targeted Response: Mechanism and Potential Clinical Implications. Tom K. Hei, et al. Curr Mol Pharmacol. ;4(2):96-105. PMC3356574, Fig. 3

A model of the signaling pathways regulating radiation-induced bystander effects through expression and secretion of soluble biologically active factors. α-particle irradiation caused DNA damage, which induces ATM activation in normal and cancer cells. ATM further activates the NF-κB pathway, which targets gene expression of numerous cytokines and COX2. Cytokines initiate specific signaling pathways in directly irradiated and bystander cells resulting in the secondary activation of IKK-NF-κB, JAK2-STAT3 and the MAPK pathways with the subsequent induction of cytokine, COX2 and inducible Nitric Oxide Synthase (iNOS) gene expression. COX-2-produced PGE2 is involved in regulation of reactive oxygen species (ROS) production, iNOS controls synthesis of NO. Effects of ROS and Nitric oxide (NO) in the mitochondrial damage and bystander response were previously described []. On the other hand, NF-κB regulates expression of numerous genes controlling a general cell survival and anti-apoptotic activity. Exogenous IGF-1 via ligation of IGF-1R activates the PI3K-AKT pathway that using suppression of GSK3β stabilizes β-catenin protein levels; LEF1--β-catenin heterodimer goes to the nucleus and further controls gene expression. Furthermore, AKT controls numerous general metabolic, survival and anti-apoptotic functions in the cell. IGFBP-3 stabilizes the exogenous IGF-1 and extends its action time further activating the basal PI3K-AKT pathway. An additional level of cell-cell communications is a usage of gap junctions that could transmit signaling molecules, such as NO.

Candidate Homo sapiens genes, from OCR of the figure and alias matching: TNF, IL33, IL6, ATM, IGFBP3, IGF1, ST2, IGF1R, LEF1, JAK2, STAT3, MT-CO2
